FabR - Oceanospirillales/Alteromonadales
Oceanospirillales/Alteromonadales, RegPrecise 3

Biological process: Fatty acid biosynthesis
Effector: Unsaturated acyl-ACP; Unsaturated acyl-CoA
Regulator family: TetR
Regulator type: Transcription factor
Regulation mode: repressor
Genomes: Marinobacter aqueolei (5 genes); Marinobacter sp. ELB17 (2 genes); Hahella chejuensis KCTC 2396 (1 genes)
Most common sites: GGCGTACACTTGTGCGCC, GGCTTACACCTGTACGCT, GGCTAACATGTGTACGCT, TGCGTACACTTGTACGCT, AGCTAACAAGTGTGCGCT, AGCTAACATCTGTACGCT

Regulated gene orthologs, most conserved first:
- plsC (1-acyl-sn-glycerol-3-phosphate acyltransferase (EC 2.3.1.51)): 2 of 3 genomes (Maqu_3682, MELB17_01980)
- OLE1 (Fatty acid desaturase (EC 1.14.19.1)): 2 of 3 genomes (Maqu_3748, HCH_00568)
- Maqu_3149 (AraC family transcriptional regulator): 2 of 3 genomes (Maqu_3149, MELB17_04227)
- hyIII (COG1272: Predicted membrane protein hemolysin III homolog): 1 of 3 genomes (Maqu_3135)
- desA (Fatty acid desaturase (EC 1.14.99.-)): 1 of 3 genomes (Maqu_2215)
